3beta-Hydroxy-5-cholestenoate (cpd17476) in ModelSEED biochemistry

formula C27H43O3, charge -1; SMILES CC(CCC[C@@H](C)[C@H]1CC[C@H]2[C@@H]3CC=C4C[C@@H](O)CC[C@]4(C)[C@H]3CC[C@]12C)C(=O)[O-]; InChIKey WVXOMPRLWLXFAP-AMQKJUDNSA-M

Synonyms: (3beta)-hydroxy-cholest-5-en-26-oate; (3beta)-hydroxycholest-5-en-26-oate; 3beta-Hydroxycholest-5-en-27-oic acid; cholest-5-en-3beta-ol-26-oate

KEGG C17333; MetaCyc CPD-13690; ChEBI 84146

Formed in:
- 2 NADPH + 2 O2 + H+ + 26-Hydroxycholesterol => 3 H2O + 2 NADP + 3beta-Hydroxy-5-cholestenoate (rxn14371, EC 1.14.13.15)
- NADPH + O2 + (3beta)-hydroxy-cholest-5-en-26-al => H2O + NADP + 3beta-Hydroxy-5-cholestenoate (rxn51807)
Consumed in:
- NADPH + O2 + H+ + 3beta-Hydroxy-5-cholestenoate => H2O + NADP + 3beta,7alpha-Dihydroxy-5-cholestenoate (rxn14303, EC 1.14.13.100)